Regulator: RB1
Type: protein
Organism: Homo sapiens
Identifier: P06400
Protein name: Retinoblastoma-associated protein

Targets:
RB1 up-regulates Cell_cycle_block (phenotype) (indirect). PMID 21524151
RB1 up-regulates HDAC3 (indirect). PMID 14560017
RB1 down-regulates Cell_cycle_progress (phenotype) (indirect). PMID 21524151
RB1 down-regulates G1/S_transition (phenotype) (indirect). PMID 21524151
RB1 down-regulates Proliferation (phenotype) (indirect). PMID 21524151
RB1 up-regulates MYOD1 by binding. PMID 21902831
RB1 down-regulates ABL1 by binding. PMID 8242749
RB1 down-regulates the activity of ANP32A by binding; regulator modified by phosphorylation:Thr826. PMID 15716273
RB1 down-regulates the activity of E2F1 by binding. PMID 8255752
RB1 down-regulates E2F2 by binding. PMID 22569856
RB1 down-regulates TRIP11 by binding. PMID 9256431
RB1 down-regulates the activity of UBTF by binding. PMID 7877691
RB1 increases the expression of ITGA10 by transcriptional regulation (indirect). PMID 24287699